TM4SF1: pathway-derived functional interactions
Reactome functional interaction network. Organism: Homo sapiens.

- TM4SF1 is acted on by [expression control] JUN.